Organism: Homo sapiens

Regulation collected from pathway and interaction resources:
1. Binding partners, no direction known: AMOTL2 [HPRD, SPIKE; PMID 16189514]; GNB1 [HINT, HPRD; PMID 12782285, 16301321, 7665596]; ZHX1 [HPRD, SPIKE; PMID 16169070, 16713569]

Intercellular roles and location: intracellular, plasma membrane

Target: GNG11
Identifier: P61952
Protein name: Guanine nucleotide-binding protein G(I)/G(S)/G(O) subunit gamma-11